ispG, 1-hydroxy-2-methyl-2-(E)-butenyl 4-diphosphate synthase (Escherichia coli K-12)

Lipid-related gene in the LIPID MAPS Proteome Database (LMP007647). Gene ID 946991. UniProt P62620.

Synonyms: ECK2511; JW2499; gcpE
Summary: The IspG substrate is 2C-methyl-d-erythritol 2,4-cyclodiphosphate. [More information is available at EcoGene: EG10370]. 1-hydroxy-2-methyl-2-(E)-butenyl 4-diphosphate synthase (IspG) catalyzes the sixth step in the methylerythritol phosphate pathway. [More information is available at EcoCyc: EG10370].
Catalytic Activity: (E)-4-hydroxy-3-methylbut-2-en-1-yl diphosphate + H(2)O + 2 oxidized ferredoxin = 2-C-methyl-D- erythritol 2,4-cyclodiphosphate + 2 reduced ferredoxin. {ECO:0000269 PubMed:12571359}.
Cofactor: Name=[4Fe-4S] cluster; Xref=ChEBI:CHEBI:49883; Note=Binds 1 [4Fe-4S] cluster.;
Function: Converts 2C-methyl-D-erythritol 2,4-cyclodiphosphate (ME-2,4cPP) into 1-hydroxy-2-methyl-2-(E)-butenyl 4-diphosphate.
Pathway: Isoprenoid biosynthesis; isopentenyl diphosphate biosynthesis via DXP pathway; isopentenyl diphosphate from 1- deoxy-D-xylulose 5-phosphate: step 5/6. {ECO:0000269 PubMed:11163766, ECO:0000269 PubMed:11274098}.
Similarity: Belongs to the IspG family. {ECO:0000305}.
KEGG pathways: Biosynthesis of secondary metabolites; C5 isoprenoid biosynthesis, non-mevalonate pathway; Metabolic pathways; Terpenoid backbone biosynthesis
BioCyc pathways: methylerythritol phosphate pathway; superpathway of geranylgeranyl diphosphate biosynthesis II (via MEP); taxadiene biosynthesis (engineered)
GO function: 4-hydroxy-3-methylbut-2-en-1-yl diphosphate synthase activity (IDA); 4 iron, 4 sulfur cluster binding (IDA); iron ion binding (IEA); metal ion binding (IDA)
GO process: isopentenyl diphosphate biosynthetic process, methylerythritol 4-phosphate pathway (IEA); terpenoid biosynthetic process (IEA); ubiquinone biosynthetic process (IDA)
Domains: Aldolase-type TIM barrel; Dihydropteroate_synth-like; IspG_bac; IspG_bac-typ